Secondary metabolite biosynthesis in Talaromyces marneffei (Penicillium marneffei)

Class: Secondary metabolite biosynthesis

Member: Non-reducing polyketide synthase pks11, gene pks11, UniProt D7RJN5, EC 2.3.1.-
  Cofactors: pantetheine 4'-phosphate
  Function: Non-reducing polyketide synthase; part of the gene cluster that mediates the biosynthesis of mitorubrinol and mitorubrinic acid, two virulence factors that improve T.marneffei intracellular survival in macrophages (PubMed:23094121). The two polyketide synthases pks12 and pks11 are probably responsible for sequential use in the biosynthesis of mitorubrinol and mitorubrinic acid. The first part of the biosynthesis is probably catalyzed by pks12, which synthesized orsellinic acid. This tetraketide is then used as a starter unit for pks11, which possesses a SAT domain, in the second part of the biosynthesis. Pks11, contains a methyltransferase domain, also served that methylates the products, using a methyl group from S-adenosylmethionine (Probable).
  Evidence for the pathway: experimental (PMID:23094121)
Member: Non-reducing polyketide synthase pks12, gene pks12, UniProt D7RJN6, EC 2.3.1.-
  Cofactors: pantetheine 4'-phosphate
  Function: Non-reducing polyketide synthase; part of the gene cluster that mediates the biosynthesis of mitorubrinol and mitorubrinic acid, two virulence factors that improve T.marneffei intracellular survival in macrophages (PubMed:23094121). The two polyketide synthases pks12 and pks11 are probably responsible for sequential use in the biosynthesis of mitorubrinol and mitorubrinic acid. The first part of the biosynthesis is probably catalyzed by pks12, which synthesized orsellinic acid. This tetraketide is then used as a starter unit for pks11, which possesses a SAT domain, in the second part of the biosynthesis. Pks11, contains a methyltransferase domain, also served that methylates the products, using a methyl group from S-adenosylmethionine (Probable).
  Evidence for the pathway: experimental (PMID:23094121)
